A mathematical model

Compartments: cell (size 1) GO:0005623

Species
- donor AH2: symbol a; initial 0; fixed; CHEBI:15734; CHEBI:35681
- enzyme E (catalase): symbol e; initial 1.36; GO:0004096; UniProt P04040 CAT; InterPro IPR002226; UniProt Q65YZ0
- enzyme-substrate complex ES (catalase - hydrogen peroxide): symbol p; initial 0; CHEBI:16240; InterPro IPR002226
- product 1: symbol p1; initial 0; CHEBI:15377; CHEBI:15379
- product 2: symbol p2; initial 0; CHEBI:15377; CHEBI:36586
- substrate S (hydrogen peroxide): symbol x; initial 2; CHEBI:16240; KEGG C00027

Reactions
1. r1 (non-covalent binding): enzyme E (catalase) + substrate S (hydrogen peroxide) <=> enzyme-substrate complex ES (catalase - hydrogen peroxide)
   rate = cell * (k1 * e * x - k2 * p)
   EC 1.11.1.6
2. r2: enzyme-substrate complex ES (catalase - hydrogen peroxide) + substrate S (hydrogen peroxide) => enzyme E (catalase) + product 1
   rate = cell * k4_prime * p * x
   GO:0016491, EC 1.11.1.6
3. r3: enzyme-substrate complex ES (catalase - hydrogen peroxide) + donor AH2 => enzyme E (catalase) + product 2
   rate = cell * k4 * p * a
   GO:0016614, EC 1.11.1.6

Parameters
k1 = 11; k2 = 0; k4 = 0.72; k4_prime = 16.6

This is chance2 (SBML model, repository ICB-DCM/solverstudy).